Relations of Homo sapiens LMF1 in Comparative Toxicogenomics Database, through Pathway Commons
This database curates links between chemicals and genes. Its gene-to-gene pairs are inferred by rule, often only because both genes are linked to the same chemical, so the cited papers may not show a direct effect.

LMF1 has its expression controlled by NOG [PMID 27188386].
LMF1 is affected by 5-fluorouracil [PMID 16391804]; Aflatoxin B2 alpha [PMID 30157460]; Arsenic [PMID 18414638, 25304211]; Arsenic Trioxide [PMID 26705709]; aflatoxin B1 [PMID 19770486, 21641981, 22100608, 30157460]; aldehyde [PMID 25014914]; benzo[a]pyrene [PMID 21871943, 27901495, 30157460, 32234424]; benzo[e]pyrene [PMID 30157460]; bisphenol A [PMID 31601247]; butanal [PMID 26079696]; cobalt dichloride [PMID 19376846]; dorsomorphin [PMID 27188386]; doxorubicin [PMID 29803840]; entinostat [PMID 27188386]; fulvestrant [PMID 31601247]; gold molecular entity [PMID 34973136]; irinotecan [PMID 16391804]; iron dichloride [PMID 35984750]; methapyrilene [PMID 30157460]; nickel atom [PMID 25583101]; nitrogen dioxide [PMID 29935799]; p-chloromercuribenzoic acid [PMID 26272509, 27188386]; panobinostat [PMID 26272509]; pentanal [PMID 26079696]; phenylmercury acetate [PMID 26272509].
LMF1 is affected by propanal [PMID 26079696]; silicon dioxide [PMID 25895662]; thimerosal [PMID 27188386]; trichostatin A [PMID 24935251, 26272509]; valproic acid [PMID 17292431, 21427059, 23179753, 24383497, 25979313, 26272509 and 2 more]; vorinostat [PMID 26272509, 27188386].